# squalene methyltransferase
EC 2.1.1.262
Class: Transferases > Transferring one-carbon groups > Methyltransferases
Systematic name: S-adenosyl-L-methionine:squalene C-methyltransferase
Also called: TMT-1; TMT-2

[Reaction]
  2 S-adenosyl-L-methionine + squalene = 2 S-adenosyl-L-homocysteine + 3,22-dimethyl-1,2,23,24-tetradehydro-2,3,22,23-tetrahydrosqualene (overall reaction)
  (1a) S-adenosyl-L-methionine + squalene = S-adenosyl-L-homocysteine + 3-methyl-1,2-didehydro-2,3-dihydrosqualene
  (1b) S-adenosyl-L-methionine + 3-methyl-1,2-didehydro-2,3-dihydrosqualene = S-adenosyl-L-homocysteine + 3,22-dimethyl-1,2,23,24-tetradehydro-2,3,22,23-tetrahydrosqualene

[Reactions in KEGG]
  2 S-Adenosyl-L-methionine + Squalene <=> 2 S-Adenosyl-L-homocysteine + 3,22-Dimethyl-1,2,23,24-tetradehydro-2,3,22,23-tetrahydrosqualene (R10169)
  S-Adenosyl-L-methionine + Squalene <=> S-Adenosyl-L-homocysteine + 3-Methyl-1,2-didehydro-2,3-dihydrosqualene (R10167)
  S-Adenosyl-L-methionine + 3-Methyl-1,2-didehydro-2,3-dihydrosqualene <=> S-Adenosyl-L-homocysteine + 3,22-Dimethyl-1,2,23,24-tetradehydro-2,3,22,23-tetrahydrosqualene (R10168)

[Substrates]
  S-adenosyl-L-methionine; squalene; 3-methyl-1,2-didehydro-2,3-dihydrosqualene

[Products]
  S-adenosyl-L-homocysteine; 3,22-dimethyl-1,2,23,24-tetradehydro-2,3,22,23-tetrahydrosqualene; 3-methyl-1,2-didehydro-2,3-dihydrosqualene

[Comment]
  Two isoforms differing in their specificity were isolated from the green alga Botryococcus braunii BOT22. TMT-1 gave more of the dimethylated form whereas TMT2 gave more of the monomethylated form.

[Orthologs]
  squalene methyltransferase (TMT-1_2, K21541)

[History]
  EC 2.1.1.262 created 2012

[References]
  Niehaus TD et al. Functional identification of triterpene methyltransferases from Botryococcus braunii race B. J Biol Chem 287:8163-73 (2012) PMID:22241476
